# lipopolysaccharide core galacturonosyltransferase RgtC
KEGG ortholog K24661
Symbol: rgtC
EC: 2.4.1.-

[Functional classification]
  KEGG Orthology (KO) > Brite Hierarchies > Protein families: metabolism > Lipopolysaccharide biosynthesis proteins
  Lipopolysaccharide biosynthesis proteins > Core region

[Cross-references]
  COG: COG1807
  CAZy: GT83

[References]
  Kanjilal-Kolar S et al. Expression cloning of three Rhizobium leguminosarum lipopolysaccharide core galacturonosyltransferases. J Biol Chem 281:12865-78 (2006) PMID:16497674
